MNXR154895: BIOMASS 2

Reaction: 60 ADP + 60 phosphate = BIOMASS + 0.001211 Acyl phosphatidylinositol mannoside tetra-mannose (tuberculosis) + 0.000731 Arabinan-arabinofuranose-galactofuranosyl(30)-rhamanosyl-N-acetylglucosamyl-undecaprenyl diphosphate (M tb) + 0.005859 Cardiolipin (dihexadecanoyl, dimethylstearoyl) + 0.23515 hexadecanoate + 0.0295 C78-alpha-mycolate-PP + 0.0064 Hydroxyphthioceranoyl-CoA + 0.24365 GMP + 0.0088 UTP + 0.25095 CMP + 0.0168 GTP + 0.0168 CTP + 0.0008 (6S)-5,6,7,8-tetrahydrofolate + 0.0001 GDP-alpha-D-mannose + 0.0008 siroheme + 0.40596 L-alanine + 0.23018 N-acetyl-alpha-D-glucosamine 1-phosphate + 0.20471 L-leucine + 0.095802 10-methylstearic acid + 0.002793 UDP-N-acetyl-alpha-D-muramate + 0.0008 Fe(II)-heme o + 0.074917 L-histidine + 0.047699 L-asparagine + 0.01094 (9Z)-hexadecenoate + 0.021723 D-ribose + 0.001274 Di-acyl phosphatidylinositol mannoside di-mannose (tuberculosis) + 0.13803 L-proline + 0.00581 Phosphatidylglycerol (dimethylstearoyl, C19:0) + 0.001106 Tetramycolyl hexaarabinoside (tdm1 + tdm2 +tre) (Mtb) + 0.0011 Tetramycolyl hexaarabinoside (tdm1 + tdm3 + tre) (Mtb) + 0.001104 Tetramycolyl hexaarabinoside (tdm1 + tdm4 + tre) (Mtb) + 0.001097 Tetramycolyl hexaarabinoside (tdm2 + tdm3 + tre) (Mtb) + 0.000977 Undecaprenyl-diphospho-N-glycolylmuramoyl-(N-acetylglucosamine)-L-ala-D-glu-meso-2,6-diaminopimeloyl-D-ala-D-ala + 0.0347 S-adenosyl-L-methionine + 0.16315 D-glucose + 0.095065 D-mannose + 0.0222 FMN + 0.0129 FAD + 0.00797 alpha,alpha-trehalose + 0.03909 L-lysine + 0.009849 (9Z)-octadecenoate + 0.12031 L-aspartate + 0.0118 Menaquinol 8 + 0.0008 Fe(2+) + 0.0008 Fe(3+) + 0.13571 L-threonine + 0.01885 Peptidoglycan subunit (for Mycobacterium tuberculosis) + 0.0008 a reduced ferredoxin [iron-sulfur] cluster + 0.0008 an oxidized ferredoxin [iron-sulfur] cluster + 0.058352 hexacosanoate + 0.20583 L-valine + 0.034837 octadecanoate + 0.0008 thiamine diphosphate + 0.0102 dATP + 0.015676 eicosanoate + 0.33581 glycine + 0.012193 tetradecanoate + 0.004061 1,2-dihexadecanoyl-sn-glycero-3-phosphoethanolamine + 0.0194 dGTP + 0.0194 dCTP + 0.05812 L-glutamine + 0.0102 dTTP + 60 ATP + 0.006474 2-O-sulfo-alpha,alpha-trehalose + 0.003492 dAMP + 0.001488 Acyl phosphatidylinositol mannoside di-mannose (tuberculosis) + 0.006491 alpha,alpha-trehalose 6-phosphate + 0.006798 1,2-sn-glycerol 3-phosphate + 0.0136 NADP(+) + 0.001681 a 1,2-diacyl-sn-glycero-3-phospho-[alpha-D-6-acyl-mannopyranosyl-(1<->6)-D-myo-inositol] + 0.001335 Acyl phosphatidylinositol mannoside tri-mannose (tuberculosis) + 0.0131 mycothiol + 0.0132 CoA + 0.001008 Undecaprenyl-diphospho-N-acetylmuramoyl-(N-acetylglucosamine)-L-alanyl-gamma-D-glutamyl-L-lysyl-D-alanyl-D-alanine + 0.087731 L-isoleucine + 0.00724 1,2-dihexadecanoyl-sn-glycero-3-phosphate + 0.2352 1,4-alpha-D-glucan + 0.006487 dipalmitoyl phosphatidylglycerol + 0.2326 L-serine + 0.0008 Heme A + 0.022 L-cysteine + 0.2352 Glycogen + 0.034889 L-methionine + 0.12042 L-arginine + 0.000986 Undecaprenyl-diphospho-N-acetylmuramoyl-(N-acetylglucosamine)-L-ala-D-glu-meso-2,6-diaminopimeloyl-D-ala-D-ala + 0.090007 L-glutamate + 0.020124 L-tryptophan + 0.048102 L-phenylalanine + 0.00784 Methyl behenic acid + 0.01885 Peptidoglycan subunit (for Mycobacterium tuberculosis) + 0.006453 Phenol palmitic acid + 0.00613 Phosphatidylglycerol (hexadecanoyl, methylstearoyl) + 0.001266 Phosphatidylinositol mannoside penta-mannose (tuberculosis) + 0.001403 Phosphatidylinositol mannoside tetra-mannose (tuberculosis) + 0.001573 Phosphatidylinositol mannoside tri-mannose (tuberculosis) + 0.001154 PIM6 + 0.031756 L-tyrosine + 0.006407 1,2-sn-glycerol 3-phosphate + 0.001176 tetra-acyl trehalose + 0.001008 undecaprenyldiphospho-N-acetyl-(N-acetylglucosaminyl)muramoyl-L-alanyl-D-glutamyl-L-lysyl-D-alanyl-D-alanine + 0.0184 glycerol + 0.001251 Penta-acyl trehalose + 0.0152 NAD(+) + 60 H2O
Not balanced or not checked.

The same reaction in each source database:
- BiGG BIOMASS__2 (BIOMASS 2): 60 ADP C10H12N5O10P2 + 60 H+ + 60 Phosphate = BIOMASS + 0.2352 1,4-alpha-D-glucan + 0.23018 N-Acetyl-D-glucosamine 1-phosphate + 0.40596 L-Alanine + 0.0347 S-Adenosyl-L-methionine + 0.12042 L-Arginine + 0.047699 L-Asparagine + 0.12031 L-Aspartate + 60 ATP C10H12N5O13P3 + 0.25095 CMP C9H12N3O8P + 0.0132 Coenzyme A + 0.0168 CTP C9H12N3O14P3 + 0.022 L-Cysteine + 0.003492 DAMP C10H12N5O6P + 0.0102 DATP C10H12N5O12P3 + 0.0194 DCTP C9H12N3O13P3 + 0.0194 DGTP C10H12N5O13P3 + 0.0102 DTTP C10H13N2O14P3 + 0.0129 Flavin adenine dinucleotide oxidized + 0.0008 Fe2+ mitochondria + 0.0008 Iron (Fe3+) + 0.0222 FMN C17H19N4O9P + 0.0001 GDP-D-mannose + 0.16315 D-Glucose + 0.05812 L-Glutamine + 0.090007 L-Glutamate + 0.33581 Glycine + 0.0184 Glycerol + 0.2352 Glycogen C6H10O5 + 0.24365 GMP C10H12N5O8P + 0.0168 GTP C10H12N5O14P3 + 60 H2O H2O + 0.23515 Hexadecanoate (n-C16:0) + 0.01094 Hexadecenoate (n-C16:1) + 0.0008 Heme O C49H56FeN4O5 + 0.074917 L-Histidine + 0.087731 L-Isoleucine + 0.20471 L-Leucine + 0.03909 L-Lysine + 0.095065 D-Mannose + 0.034889 L-Methionine + 0.0118 Menaquinol 8 + 0.0152 Nicotinamide adenine dinucleotide + 0.0136 Nicotinamide adenine dinucleotide phosphate + 0.034837 Octadecanoate (n-C18:0) + 0.009849 Octadecenoate (n-C18:1) + 0.00724 1,2-dihexadecanoyl-sn-glycerol 3-phosphate + 0.004061 Phosphatidylethanolamine (dihexadecanoyl, n-C16:0) + 0.006487 Phosphatidylglycerol (dihexadecanoyl, n-C16:0) + 0.048102 L-Phenylalanine + 0.13803 L-Proline + 0.021723 D-Ribose + 0.2326 L-Serine + 0.0008 Siroheme C42H36FeN4O16 + 0.0008 5,6,7,8-Tetrahydrofolate + 0.0008 Thiamine diphosphate + 0.13571 L-Threonine + 0.00797 Trehalose + 0.006491 Alpha,alpha'-Trehalose 6-phosphate + 0.020124 L-Tryptophan + 0.012193 Tetradecanoate (n-C14:0) + 0.031756 L-Tyrosine + 0.000986 Undecaprenyl-diphospho-N-acetylmuramoyl-(N-acetylglucosamine)-L-ala-D-glu-meso-2,6-diaminopimeloyl-D-ala-D-ala + 0.002793 UDP-N-acetylmuramate + 0.0088 UTP C9H11N2O15P3 + 0.20583 L-Valine + 0.058352 Hexacosanoate  n C260  C26H51O2 + 0.0008 Oxidized ferredoxin + 0.0008 Reduced ferredoxin + 0.0008 Heme A C49H55FeN4O6 + 0.006474 Trehalose 2 sulfate + 0.001176 Tetra-acyl trehalose + 0.001008 Undecaprenyl-diphospho-N-acetylmuramoyl-(N-acetylglucosamine)-L-alanyl-gamma-D-glutamyl-L-lysyl-D-alanyl-D-alanine + 0.01885 Peptidoglycan subunit (for Mycobacterium tuberculosis) + 0.001008 Undecaprenyl-diphospho-N-acetylmuramoyl-(N-acetylglucosamine)-L-alanyl-D-glutamyl-L-lysyl-D-alanyl-D-alanine + 0.01885 Peptidoglycan subunit (for Mycobacterium tuberculosis) + 0.006453 Phenol palmitic acid + 0.00581 Phosphatidylglycerol (dimethylstearoyl, C19:0) + 0.00613 Phosphatidylglycerol (hexadecanoyl, methylstearoyl) + 0.001251 Penta-acyl trehalose + 0.0131 Mycothiol (reduced) + 0.001274 Di-acyl phosphatidylinositol mannoside di-mannose (tuberculosis) + 0.001488 Acyl phosphatidylinositol mannoside di-mannose (tuberculosis) + 0.001681 Acyl phosphatidylinositol mannoside (tuberculosis) + 0.015676 Arachidic acid + 0.001106 Tetramycolyl hexaarabinoside (tdm1 + tdm2 +tre) (Mtb) + 0.006407 1,2-sn-glycerol 3-phosphate + 0.0011 Tetramycolyl hexaarabinoside (tdm1 + tdm3 + tre) (Mtb) + 0.006798 1,2-sn-glycerol 3-phosphate + 0.001104 Tetramycolyl hexaarabinoside (tdm1 + tdm4 + tre) (Mtb) + 0.000977 Undecaprenyl-diphospho-N-glycolylmuramoyl-(N-acetylglucosamine)-L-ala-D-glu-meso-2,6-diaminopimeloyl-D-ala-D-ala + 0.005859 Cardiolipin (dihexadecanoyl, dimethylstearoyl) + 0.000731 Arabinan-arabinofuranose-galactofuranosyl(30)-rhamanosyl-N-acetylglucosamyl-undecaprenyl diphosphate (M tb) + 0.00784 Methyl behenic acid + 0.001266 Phosphatidylinositol mannoside penta-mannose (tuberculosis) + 0.001154 Phosphatidylinositol mannoside hexa-mannose (tuberculosis) + 0.001335 Acyl phosphatidylinositol mannoside tri-mannose (tuberculosis) + 0.001211 Acyl phosphatidylinositol mannoside tetra-mannose (tuberculosis) + 0.095802 10-methylstearic acid + 0.001573 Phosphatidylinositol mannoside tri-mannose (tuberculosis) + 0.001403 Phosphatidylinositol mannoside tetra-mannose (tuberculosis) + 0.001097 Tetramycolyl hexaarabinoside (tdm2 + tdm3 + tre) (Mtb) + 0.0064 Hydroxyphthioceranoyl-CoA + 0.0295 C78-alpha-mycolate-PP
